regulation of transcriptional activity by pml

Organism: Homo sapiens
Source: BioCarta (as imported by the Pathway Interaction Database) pmlpathway

Outcomes:
- negative regulation of cell proliferation: activators (+): PML/sp100/SUMO1/p53(+1)
- negative regulation of cell proliferation: activators (+): PML/sp100/RB
- negative regulation of cell proliferation: activators (+): p53 (TP53) {active}
- negative regulation of cell proliferation: activators (+): PML/sp100/DAXX

Steps (the source gives no order; links and order are inferred where one step's product is used by another):

(1) Gene expression
Product: PML-RAR (PRAM1)
Location: nucleus
Next: step 3

(2)
Inputs: PML [nucleus] + SUMO1/Ubc9 [nucleus]
Outputs: Ubc9 (UBE2I) + PML/SUMO1 [nucleus]
Where:
  SUMO1/Ubc9 = complex of SUMO-1 (SUMO1), Ubc9 (UBE2I)
  PML/SUMO1 = complex of SUMO-1 (SUMO1), PML
Next: step 3

(3) Complex assembly
Inputs: sp100 + PML/SUMO1
Outputs: PML/sp100/SUMO1
Location: nucleus
Negative regulators: PML-RAR (PRAM1) | HSV-ICP0 | CMV-IE1
Where:
  PML/sp100/SUMO1 = complex of SUMO-1 (SUMO1), PML, sp100
Next: step 4

(4) Complex assembly
Inputs: p53 (TP53) + PML/sp100/SUMO1
Outputs: PML/sp100/SUMO1/p53
Location: nucleus
Where:
  PML/sp100/SUMO1/p53 = complex of SUMO-1 (SUMO1), PML, sp100, p53 (TP53)
Next: step 5

(5)
Inputs: PML/sp100/SUMO1/p53
Outputs: PML/sp100/SUMO1/p53(+1)
Location: nucleus
Enzyme or catalyst: histone acetyltransferase (CREBBP)
Where:
  PML/sp100/SUMO1/p53(+1) = complex of p53 (TP53) {active}, SUMO-1 (SUMO1), PML, sp100
Next: step 6, negative regulation of cell proliferation

(6) Complex assembly
Inputs: PML/sp100/SUMO1/p53(+1)
Outputs: PML/sp100/SUMO1 + p53 (TP53) {active}
Location: nucleus
Next: step 7, step 4, negative regulation of cell proliferation

(7)
Inputs: p53 (TP53) {active}
Outputs: p53 (TP53)
Location: nucleus
Enzyme or catalyst: SIRT1
Next: step 4, step 8

(8) Transport
Inputs: p53 (TP53) [nucleus]
Outputs: p53 (TP53) [cytoplasm]

(9) Transport
Inputs: RB (RB1) [cytoplasm]
Outputs: RB (RB1) [nucleus]
Next: step 10

(10) Complex assembly
Inputs: RB (RB1) + PML/sp100
Outputs: PML/sp100/RB
Location: nucleus
Where:
  PML/sp100 = complex of PML, sp100
  PML/sp100/RB = complex of RB (RB1), PML, sp100
Next: negative regulation of cell proliferation

(11) Complex assembly
Inputs: PML/sp100 + DAXX
Outputs: PML/sp100/DAXX
Location: nucleus
Where:
  PML/sp100/DAXX = complex of DAXX, PML, sp100
Next: negative regulation of cell proliferation

(12) Gene expression
Activators (+): PAX3 [nucleus]
Negative regulators: DAXX [nucleus]

Genes (11): CREBBP, DAXX, PAX3, PML, PRAM1, RB1, SIRT1, SP100, SUMO1, TP53, UBE2I